Regulon: MRR1 regulon (part 2 of 2)
Species: Candida albicans SC5314
Database: YEASTRACT+
Systematic name: C3_05920W_A
Product: Mrr1p
Targets: 3573 genes: 566 with DNA binding evidence, 3382 with expression evidence, 375 with both
Sign: positive means that the factor raises the gene's expression

ENA2, END3, ENO1, EPL1, ERG1, ERG11, ERG251, ERG26, ERG3, ERG7, ERO1, ESA1, EXO84, FAD1, FAV1, FBA1, FCR1, FCY2, FCY24, FDH1, FGR17, FGR23, FGR29, FGR32, FGR34,
FGR43, FGR6-1, FGR6-10, FGR6-4, FMO1, FMP27, FOX2, FOX3, FRP3, FRP6, FTH1, FZO1, GAL1, GAL10, GAL102, GAP2, GAT1, GCA1, GCA2, GCY1, GDB1, GEF2, GGA2, GIG1, GIT1,
GLC3, GLK1, GLK4, GLX3, GNP1, GPH1, GPI1, GPM1, GPM2, GPX3, GRE2, GRE3, GRP2, GRR1, GST1, GST2, GST3, GSY1, GUP1, GYP1, GYP7, GYP8, HAC1, HEM13, HEM14,
HEX1, HGT3, HGT5, HGT6, HGT7, HHT1, HMO1, HMS1, HOL4, HOS1, HOS3, HPD1, HRK1, HRR25, HRT2, HSE1, HSK3, HSL1, HSM3, HSP12, HSP21, HSP70, HWP2, HXK2, HYM1,
HYR1, ICL1, IFA14, IFD6, IFE2, IFF11, IFF4, IFF6, IFF8, IFK2, IFR1, ILV5, IML2, INN1, INO1, INP51, IRE1, IRO1, ISN1, IST1, JAB1, KIC1, KIS2, KNS1, LAP3,
LAP4, LEU1, LIG4, LPI9, LPT1, LYP1, LYS142, MAF1, MAK32, MAL2, MAL31, MBP1, MDH1, MDH1-3, MED11, MEP1, MHP1, MIF2, MIG1, MIT1, MKK2, MLS1, MNL1, MNN1, MNN12,
MNN21, MNN22, MNN24, MOH1, MON2, MRF1, MRV2, MRV5, MSN4, MSO1, MTW1, MUC1, MUM2, MUQ1, MYO5, NAG6, NBP35, NCE4, NCR1, NIP100, NPR1, NTH1, NUF2, OFD1, OFR1,
OLE1, OPT1, OPT2, OPT3, OPT4, OPT6, ORF298, OSM1, OSM2, OYE2, OYE23, OYE32, PAN1, PCD1, PCK1, PCL5, PCL7, PCT1, PDC11, PDX3, PEP12, PEP3, PEP7, PEP8, PEX12,
PEX14, PEX2, PEX22, PEX4, PEX5, PEX7, PFK1, PFK2, PFK26, PGA10, PGA23, PGA31, PGA38, PGA4, PGA45, PGA48, PGA49, PGI1, PGK1, PGM2, PHHB, PHO112, PHO113, PHO15, PHO8,
PHO81, PHO86, PHO89, PHR1, PIKA, PIL1, PIR1, PKC1, PKH2, PKH3, PLB1, PLB3, PLB5, PNG2, POL93, POS5, POT1, POT1-2, PPH3, PPS1, PRB1, PRC2, PRC3, PRD1, PRK1,
PRM1, PRP13, PSA2, PSD1, PSF1, PSF2, PSP1, PST1, PST2, PTC4, PTP2, PTR22, PTR3, PXA1, PXP2, QDR1, RAD10, RAD14, RAD16, RAD52, RAD57, RAS2, RAV2, RBF1, RBT7,
RCA1, RCT1, REG1, RGD1, RGD3, RGT1, RHD1, RHD3, RHR2, RIB1, RIB3, RIC1, RIM13, RIM15, RIM20, RIM21, RIM9, RME1, RNH35, RNR21, RNR22, RNY11, ROB1, RPD31, RSN1,
RTA4, RTS1, RVB2, RVS162, RVS167, SAC1, SAP1, SAP10, SAP3, SCP1, SCS7, SCT1, SCT2, SDS22, SDS24, SEC18, SEC2, SEC20, SEC5, SEC9, SFT2, SGS1, SIP5, SIT1, SKN2,
SLA1, SLD1, SMF3, SMI1, SNF1, SNF4, SNG4, SNX4, SOD3, SOD5, SOD6, SPT14, SPT3, SRB8, SRB9, SRD1, SRO77, SRT1, SSN3, SSY1, STB3, STD1, STF2, STP1, STP2,
STV1, SUC1, SUR2, SWE1, SYN8, TAF4, TCO89, TDH3, TFS1, TGL99, THI6, TLG2, TOS4, TPI1, TPK2, TPO3, TPS1, TPS2, TPS3, TRS20, TRS33, TRY6, TSA1B, TSC11, TUS1,
UBA4, UBC8, UBP13, UCF1, UFE1, UGA2, UGA32, UGA33, UGP1, ULP2, UPC2, URA1, VMA13, VMA8, VPH2, VPS15, VPS16, VPS2, VPS20, VPS27, VPS28, VPS35, VPS36, VPS4, VPS51,
VPS70, VRP1, VTC3, VTC4, VTI1, WH11, WSC4, XKS1, XYL2, YAK1, YCP4, YHB1, YHB4, YKU80, YME1, YPS7, YPT53, YTH1, ZCF10, ZCF14, ZCF18, ZCF24, ZCF26, ZCF31, ZRT2,
ZSF1, C6_04200C_A, C1_13530W_A

RNA-seq analysis - WT vs TF Deletion (indirect evidence; PMID 36084128). Strain KC1407. Condition: Routine growth: YPD (1% yeast extract, 2% peptone, 2% dextrose) at 30 ºC. Added + 50 uM hemin, 30 min. Genes positively regulated (1256):
AAT22, ABP140, ABZ1, ACH1, ACO1, ACO2, ACP1, ACP12, ACS2, ADE2, ADO1, AFG3, ALA1, ALG11, ALI1, ALP1, ALR1, ALS5, ANP1, ANT1, APN2, ARC1, ARG11, ARO10, ARO2,
ARO3, ARO4, ARO7, ARO80, ARX1, ASC1, ASH2, ASN1, ATF1, ATP1, ATP2, AUR1, AVT1, AXL2, BAS1, BAT22, BCR1, BFR1, BMT1, BOI2, BRN1, BUD21, BUD22, BUD23, BUD5,
C1_00100C_A, C1_00160C_A, C1_00410C_A, C1_00460W_A, C1_00540C_A, TSC13, C1_01090C_A, C1_01150C_A, C1_01160C_A, HOT1, C1_01530C_A, C1_01580W_A, C1_01680C_A, C1_01860W_A, C1_01940C_A, C1_02090C_A, C1_02240W_A, C1_02290C_A, C1_02330C_A, C1_02430C_A, C1_02450C_A, C1_02490C_A, C1_03280W_A, C1_03370W_A, C1_03630W_A,
C1_03790C_A, C1_03940W_A, C1_04040C_A, C1_04090C_A, C1_04200C_A, C1_04370C_A, C1_04510W_A, C1_04600C_A, C1_04620W_A, C1_04710C_A, C1_04820C_A, C1_04970W_A, C1_05190C_A, C1_05210C_A, C1_05220C_A, C1_05230W_A, C1_05270C_A, C1_05330C_A, C1_05360C_A, C1_05380C_A, C1_05630C_A, C1_05660C_A, C1_05720W_A, C1_05950C_A, C1_05970W_A,
C1_06070W_A, SKY1, C1_06320W_A, C1_06440C_A, C1_06480C_A, C1_06630W_A, C1_06640C_A, C1_06760C_A, C1_06800W_A, C1_06820W_A, C1_06980C_A, C1_07010W_A, C1_07360W_A, C1_07490C_A, C1_07690C_A, C1_07790C_A, C1_07950C_A, C1_07960W_A, NUO4, C1_08110W_A, C1_08440C_A, C1_08520C_A, C1_08630W_A, PPR13, C1_08920W_A,
C1_09020W_A, C1_09040C_A, C1_09330W_A, C1_09430W_A, C1_09540W_A, C1_09570W_A, C1_09710C_A, C1_09840C_A, C1_10200C_A, C1_10250C_A, C1_10440W_A, C1_10470W_A, C1_10630C_A, C1_10880W_A, C1_10950C_A, C1_10960W_A, C1_10970W_A, C1_11000C_A, C1_11410C_A, C1_11430W_A, C1_11560C_A, C1_11770C_A, C1_11850W_A, C1_11860W_A, C1_11880W_A,
C1_11900C_A, C1_11940C_A, C1_12280C_A, C1_12350W_A, C1_12440W_A, C1_12570C_A, C1_12610W_A, C1_12670C_A, C1_12680W_A, C1_12750C_A, C1_12760W_A, C1_12800W_A, C1_12820C_A, C1_12910W_A, C1_13010W_A, C1_13030C_A, C1_13060C_A, C1_13100W_A, C1_13130C_A, C1_13190W_A, C1_13370W_A, C1_13720W_A, C1_13750C_A, C1_13820C_A, ZMS1,
C1_14080W_A, C1_14090W_A, C1_14160W_A, AEP3, HMA1, C2_00400C_A, C2_00410C_A, C2_00620C_A, C2_00790C_A, C2_00820W_A, C2_00840W_A, C2_01030W_A, C2_01070W_A, C2_01220W_A, C2_01240C_A, C2_01420C_A, C2_01510C_A, C2_01630W_A, C2_01690W_A, C2_01740C_A, C2_01750C_A, C2_01820C_A, C2_01870C_A, C2_02000W_A, C2_02090W_A,
C2_02120W_A, C2_02150C_A, C2_02170W_A, ZRC1, C2_02270C_A, C2_02280W_A, C2_02310W_A, C2_02540W_A, C2_02580W_A, C2_02720W_A, C2_02960C_A, C2_03000C_A, C2_03110W_A, C2_03450W_A, C2_03560C_A, MNN42, C2_03830W_A, C2_03950W_A, C2_04160W_A, C2_04180C_A, C2_04330C_A, TIF33, C2_04400W_A, C2_04700C_A, C2_04790C_A,
C2_04820W_A, C2_05160C_A, C2_05270W_A, C2_05300C_A, C2_05380W_A, C2_05410W_A, C2_05490W_A, C2_05670C_A, C2_05750W_A, C2_05830C_A, C2_05840W_A, C2_05910W_A, C2_05960C_A, C2_06120C_A, C2_06200C_A, C2_06320W_A, C2_06440C_A, C2_06480W_A, C2_06520C_A, C2_06650C_A, C2_06660W_A, C2_06800C_A, C2_06850W_A, C2_07030C_A, C2_07190C_A,
C2_07540W_A, C2_07550W_A, C2_07680W_A, C2_07740W_A, C2_07920W_A, C2_08090W_A, C2_08160C_A, C2_08180C_A, C2_08320C_A, C2_08530C_A, C2_08650W_A, C2_08840W_A, C2_09000C_A, C2_09160W_A, PPR11, C2_09500W_A, C2_09510C_A, C2_09570C_A, C2_09660W_A, C2_09920W_A, C2_10070W_A, PPR7, MIG2, C2_10740C_A, C2_10820C_A,
C3_00100W_A, C3_00340W_A, C3_00420W_A, C3_00450C_A, C3_00530C_A, C3_00570C_A, C3_00660W_A, C3_00840C_A, C3_00890C_A, C3_00910W_A, NDU1, MNE1, C3_01420C_A, C3_01520C_A, C3_01560W_A, C3_01690W_A, C3_01850W_A, C3_02020W_A, C3_02030W_A, C3_02040C_A, C3_02180C_A, C3_02190C_A, C3_02210C_A, C3_02270W_A, C3_02350W_A,
PET111, C3_02630C_A, C3_02690C_A, NSG2, C3_02840W_A, C3_02850C_A, C3_03070W_A, C3_03110W_A, C3_03190C_A, C3_03200C_A, C3_03440C_A, C3_03470W_A, C3_03820C_A, C3_04120C_A, C3_04230W_A, C3_04370C_A, SNU13, C3_04510W_A, C3_04620C_A, C3_05140C_A, C3_05160C_A, C3_05250C_A, C3_05280C_A, C3_05380W_A, C3_05440C_A,
C3_05460W_A, C3_05540C_A, C3_05800W_A, C3_05860C_A, C3_05880C_A, C3_05900W_A, C3_05950W_A, C3_06050C_A, C3_06240C_A, C3_06370C_A, C3_06420C_A, C3_06520C_A, C3_06540C_A, C3_06560W_A, C3_06740W_A, C3_06830C_A, C3_06950W_A, C3_06970W_A, C3_07130W_A, C3_07140C_A, C3_07170C_A, C3_07290W_A, C3_07370W_A, C3_07390C_A, C3_07400W_A,
C3_07420W_A, C3_07430W_A, C3_07550C_A, C3_07650C_A, C3_07800C_A, C3_07900C_A, C4_00190W_A, C4_00460C_A, C4_00490W_A, C4_00660W_A, C4_00690C_A, C4_00800W_A, C4_00810C_A, C4_00820W_A, C4_00880W_A, C4_00910C_A, C4_01230C_A, C4_01280C_A, C4_01500W_A, C4_01560C_A, C4_01650C_A, C4_01660W_A, C4_01990W_A, C4_02080W_A, C4_02260C_A,
C4_02430W_A, C4_02510W_A, C4_02720C_A, C4_02740W_A, C4_02850W_A, C4_03170W_A, CPD2, C4_03410W_A, C4_03580W_A, C4_03700W_A, C4_03720C_A, C4_03730C_A, C4_03740W_A, C4_03780C_A, C4_03830W_A, C4_03930C_A, C4_04240C_A, C4_04380C_A, C4_04510W_A, C4_04760C_A, C4_04800W_A, C4_04810C_A, C4_04820C_A, PIS1, C4_05230C_A,
C4_05260W_A, C4_05310W_A, C4_05330C_A, C4_05360C_A, C4_05400C_A, C4_05790W_A, C4_06210C_A, C4_06370C_A, SYF1, C4_06430C_A, C4_06450W_A, C4_06470W_A, C4_06680C_A, C4_06850C_A, C4_07060W_A, C4_07080C_A, C4_07130W_A, C4_07140W_A, C4_07150W_A, C5_00030W_A, C5_00150C_A, C5_00160W_A, C5_00250C_A, C5_00260W_A, C5_00310C_A,
C5_00510W_A, DNF2, C5_00790C_A, C5_00820W_A, C5_01020C_A, C5_01050C_A, C5_01070C_A, C5_01090C_A, C5_01110W_A, PPR4, C5_01470C_A, C5_01530C_A, C5_01540W_A, C5_01560C_A, C5_01610W_A, C5_01710C_A, C5_01730W_A, C5_01870W_A, C5_01900C_A, C5_02010C_A, C5_02040W_A, C5_02280C_A, C5_02320C_A, C5_02330W_A, OPY1,
BUD32, C5_02560C_A, C5_02580W_A, C5_02590C_A, C5_02620C_A, C5_02660C_A, C5_02740W_A, SNU66, C5_03170C_A, C5_03290C_A, C5_03410C_A, C5_03440W_A, C5_03470C_A, C5_03550W_A, C5_03630C_A, C5_03700C_A, C5_03810C_A, C5_03850W_A, C5_04030W_A, C5_04290C_A, C5_04300C_A, C5_04310W_A, C5_04340W_A, C5_04530W_A, C5_04790C_A,
C5_04840C_A, C5_04860C_A, C5_04910W_A, C5_04990W_A, C5_05000C_A, COR1, C5_05250C_A, C5_05270C_A, C6_00170C_A, C6_00230W_A, OCT1, C6_00550W_A, C6_01040C_A, C6_01350W_A, C6_01360W_A, C6_01550C_A, C6_01880W_A, C6_01980C_A, C6_02090C_A, C6_02230W_A, C6_02250W_A, C6_02280W_A, C6_02290C_A, C6_02350C_A, C6_02370C_A,
C6_02380W_A, C6_02430W_A, C6_02480W_A, C6_02690C_A, C6_02880W_A, C6_02900C_A, C6_03070C_A, C6_03110C_A, EMF1, C6_03210C_A, C6_03380W_A, C6_03440W_A, C6_03540W_A, C6_03730C_A, C6_03950C_A, C6_04060W_A, C6_04100W_A, C6_04180W_A, C6_04250W_A, C6_04290W_A, C6_04530C_A, C7_00240W_A, C7_00330C_A, C7_00430W_A, C7_00630C_A,
C7_00780W_A, C7_01020C_A, C7_01030C_A, C7_01210C_A, C7_01270C_A, C7_01350C_A, FMP28, QCE1, C7_01390W_A, C7_01430C_A, C7_01440W_A, SPC72, C7_01570C_A, COE2, C7_01600W_A, C7_01660C_A, C7_01680C_A, C7_01880C_A, C7_01950W_A, C7_02120C_A, C7_02160W_A, C7_02340C_A, C7_02460C_A, C7_02540W_A, C7_02660C_A,
EPT1, DOA10, C7_03000C_A, C7_03050W_A, C7_03270W_A, C7_03400C_A, C7_03480W_A, C7_03590C_A, SDD3, C7_03660C_A, C7_03800W_A, C7_03830C_A, C7_03850W_A, C7_03880C_A, C7_04200C_A, CAM1, CAM1-1, CAS5, CAT1, CAT8, CCC1, CCC2, CDC13, CDC46, CDC54,
CDC6, CDC60, CHO2, CHR1, CHS1, CHS3, CHS4, CHT2, CIC1, CIT1, CKA2, CLA4, CLG1, CLN3, CNS1, CNT, COQ5, COX4, COX5, COX8, CPA1, CPA2, CPP1, CRC1, CRD2,
CRZ2, NGS1, CR_00230W_A, CR_00460C_A, CR_00490W_A, CR_00570W_A, VHR1, CR_00670C_A, CR_00810W_A, CR_01260W_A, CR_01300W_A, CR_01370C_A, CR_01600C_A, CR_01630C_A, CR_01670W_A, CR_01710W_A, CR_01780W_A, CR_01950W_A, CR_02030C_A, FRK1, CR_02420W_A, CR_02550C_A, CR_02680W_A, CR_02700W_A, CR_02890C_A,
CR_02940C_A, MRP21, CR_03110W_A, CR_03200C_A, VHT1, CR_03350C_A, CR_03360W_A, CR_03400W_A, CR_03660C_A, CR_03760W_A, CR_03780C_A, CR_03840C_A, CR_03940W_A, CR_03950W_A, CR_03980W_A, CR_04140W_A, CR_04170W_A, CR_04240C_A, CR_04500C_A, CR_04580W_A, CR_04600W_A, INO80, CR_04940W_A, CR_05150W_A, CR_05160C_A,
CR_05200C_A, CR_05330W_A, CR_05480W_A, CR_05550C_A, CR_05860W_A, CR_06030C_A, CR_06040W_A, CR_06140W_A, CR_06230W_A, CR_06330C_A, CR_06450W_A, ICE2, CR_06680C_A, SPC97, CR_06790C_A, CR_06840W_A, CR_07020W_A, CR_07030C_A, CR_07080W_A, CR_07310W_A, CR_07320C_A, FUN30, DBP6, CR_08280W_A, CR_08440W_A,
CR_08470W_A, CR_08580C_A, CR_08640C_A, CR_08900C_A, CR_09110C_A, CR_09510C_A, STU2, CR_09660W_A, CR_09800C_A, CR_09830W_A, GNP2, CR_10140W_A, CR_10170C_A, CR_10290C_A, CR_10390W_A, CR_10410C_A, CR_10420W_A, CR_10440W_A, CR_10640W_A, CR_10830C_A, CSA1, CSA2, CSI2, CTA8, CTF1,
CTP1, CUP9, CWC22, CYB5, CYC1, CYC3, CYS3, CYS4, CYT1, CYT2, CZF1, DAL81, DBF4, DBP2, DBP3, DBP5, DBP7, DBP8, DCW1, DED1, DED81, DFI1, DIM1, DIP2, DIP5,
DNA2, DNM1, DOT4, DOT6, DPB2, DPP3, DPS1-1, DRG1, DUR4, ECM39, EDC3, EFB1, EFT2, ELA1, ELF1, ELP3, EMP70, ENA21, ENP1, ENP2, ERB1, ERF1, ERG12, ERG13, ERG2,
ERG25, ERG5, ESC4, EST1, EXO1, FAA21, FAD2, FAD3, FAS1, FAS2, FCR3, FCY21, FCY23, FEN1, FEN12, FESUR1, FET31, FET33, FGR15, FGR39, FGR44, FHL1, FLC1, FLC3, FLU1,
FRE10, FRE3, FRP1, FRP2, FRS1, FTH2, FTR1, FTR2, FUM12, FUN12, FUR1, FYV5, GAP4, GCD11, GCD7, GCN4, GCS1, GCV2, GDT1, GIN1, GIN4, GIR2, GIS2, GIT1, GLN4,
GNP3, GPD1, GPI13, GPI7, GRF10, GUA1, GUK1, GUS1, GUT1, GWT1, GZF3, HAK1, HAP2, HAP41, HAS1, HBR3, HCA4, HCR1, HDA1, HEM1, HEM3, HGH1, HGT1, HGT10, HGT14,
HGT16, HIP1, HIS3, HIS4, HIS5, HIS7, HIT1, HMG1, HMT1, HMX1, HNM1, HOL2, HOM6, HPT1, HRQ2, HSP60, HST3, HSX11, HTS1, HUT1, HXT5, IDH2, IDI1, IFH1, IFM1,
IHD1, ILV2, ILV3, ILV6, IMG2, IMH3, IML1, IMP4, IPK1, IPT1, IRR1, ISU1, ISW2, JIP5, KCS1, KIP1, KIP2, KIP3, KRE1, KRE30, KRE6, KRR1, KRS1, KTI11, KTI12,
LAC1, LAG1, LAS1, LCB2, LEA1, LEU3, LHP1, LIG1, LIP8, LMO1, LRG1, LTV1, LYS1, LYS2, LYS22, LYS4, MAK16, MAK21, MAK5, MAM33, MAS2, MCD1, MCI4, MCM3, MCM6,
MDL2, MDR1, MEA1, MEF2, MES1, MEU1, MEX67, MIA40, MIR1, MIS12, MLT1, MNN11, MNN13, MNN26, MNT2, MP65, C5_01700W_A, MRP17, MRP20, MRP7, MRPL10, MRPL19, MRPL27, MRPL3, MRPL33,
MRPL37, MRPL40, MRPL6, MRPL8, MRPS9, MRR1, MRS2, MRS4, MRT4, MSB1, MSH3, MSH6, MSS116, MSS51, MSU1, MSW1, MTG1, MTG2, MTM1, MTO1, MTR10, MTS1, MUP1, MVD, MYO2,
NAG3, NAM2, NAM7, NAN1, NCE103, NCS2, NDH51, NDT80, NEP1, NGT1, NIP1, NIP7, NMA111, NMD3, NMD5, NOC2, NOC4, NOG1, NOG2, NOP1, NOP14, NOP15, NOP8, NOT3, NRM1,
NRP1, NSA1, NTG1, NUC2, NUO2, NUP188, NUP60, NUP84, OAC1, OPT8, OPY2, PAM16, PAM17, PAM18, PAN6, PDC2, PDR17, PEA2, PEL1, PET127, PET9, PGA14, PGA32, PGA44, PGA53,
PGA7, PHO4, PIF1, PMA1, PMR1, PMT5, POL5, POP4, PPR1, PPT1, PRO2, PRP3, PRP39, PRP5, PRS, PRS1, PRS5, PRT1, PSF3, PTC2, PTH1, PTK2, PUF3, PUT2, PUT3,
PWP1, PWP2, PYC2, PZF1, QCR2, QCR8, QDR2, RAC1, RAD18, RAD32, RAT1, RAX2, RBT1, RBT4, RBT5, RCH1, RCL1, RCY1, REI1, REV3, RFG1, RHO1, RIA1, RIM2, RIP1,
RIT1, RIX7, RKI1, RLI1, RLM1, RLP24, RMP1, RMS1, RMT2, RNR1, ROA1, RPA12, RPA135, RPA190, RPB7, RPB8, RPC11, RPC19, RPC40, RPC53, RPF1, RPF2, RPG1A, RPL10A, RPL11,
RPL12, RPL15A, RPL17B, RPL3, RPL30, RPL32, RPL4B, RPL6, RPL7, RPL82, RPL9B, RPO41, RPP0, RPP1, RPS1, RPS10, RPS12, RPS13, RPS16A, RPS17B, RPS22A, RPS42, RPS4A, RPS5, RPS6A,
RPS7A, RPS9B, RRN11, RRN3, RRP15, RRP42, RRP6, RRP8, RRP9, RRS1, RSM22, RTG3, SAC3, SAL6, SAM4, SAM50, SAS10, SCH9, SDH12, SDH4, SEF1, SEN1, SEN2, SEO1, SEP7,
SES1, SET2, SET6, SFL1, SFL2, SFU1, SGD1, SHE3, SHM1, SIM1, SKN1, SLU7, SLY41, SMC1, SMC3, SMC5, SMC6, SMD3, SMF12, SMM1, SMP3, SNM1, SNT1, SNU114, SOD1,
SOF1, SOK1, SPB1, SPB4, SPE1, SPE2, SPE3, SPF1, SPO7, SRP40, SRR1, SSB1, SSC1, SSH1, SSK2, SSZ1, STE18, STP4, SUI3, SUN41, SUV3, TAC1, TAZ1, TBF1, TCC1,
TCP1, TEC1, THR4, THS1, TIF, TIF3, TIF34, TIF35, TIF5, TIM13, TIM17, TIM23, TIM44, TIM50, TIM54, TMA19, TOM40, TOM7, TOM70, TOP1, TOS1, TPO2, TPO4, TRM1, TRM2,
TRP2, TRP3, TRP4, TRP5, TSA1B, TSR1, TUB1, TUB2, TUF1, UAP1, UBP1, UGA11, UME6, URA3, URA7, URE2, UTP13, UTP15, UTP18, UTP20, UTP21, UTP22, UTP4, UTP5, UTP8,
UTP9, VAC7, VAS1, VRG4, WAR1, WOR2, WOR3, WRS1, WSC1, XOG1, XUT1, YAH1, YBN5, YBP1, YEA4, YHB5, YHM1, YMC1, YML6, YMX6, YNK1, YOR1, YRB1, YTM1, ZCF17,
ZCF20, ZCF21, ZCF3, ZCF8, ZPR1, ZUO1

RNA-seq analysis - WT vs TF Deletion (indirect evidence; PMID 36084128). Strain KC1407. Condition: Routine growth: YPD (1% yeast extract, 2% peptone, 2% dextrose) at 30 ºC. Genes positively regulated (1478):
ABC1, ABP140, ABZ1, ACO1, ACO2, ACP1, ACP12, ACS2, ADE2, ADE8, AFG3, AGM1, AGP3, AHA1, AHR1, AIP2, ALA1, ALD5, ALP1, ALR1, ANB1, ANP1, APN2, ARC1, ARG11,
ARO10, ARO2, ARO3, ARO4, ARO7, ARO80, ASC1, ASH2, ASN1, ATF1, ATS1, BAS1, BAT22, BCR1, BDF1, BEM2, BFR1, BMS1, BRF1, BUD21, BUD22, BUD23, BUD31, C1_00100C_A, C1_00370W_A,
C1_00410C_A, C1_00540C_A, TRI1, C1_00980W_A, TSC13, C1_01090C_A, C1_01150C_A, C1_01160C_A, HOT1, C1_01470W_A, C1_01530C_A, C1_01580W_A, C1_01620C_A, C1_01630W_A, C1_01680C_A, C1_01860W_A, C1_01910W_A, C1_02090C_A, C1_02240W_A, C1_02290C_A, C1_02330C_A, C1_02430C_A, C1_02450C_A, C1_02650W_A, C1_02850W_A,
C1_02900C_A, C1_02960C_A, C1_03040W_A, C1_03050W_A, C1_03280W_A, C1_03370W_A, C1_03440C_A, C1_03620C_A, C1_03830C_A, C1_03840W_A, C1_03870C_A, C1_03940W_A, C1_04040C_A, C1_04350C_A, C1_04370C_A, C1_04510W_A, C1_04620W_A, C1_04710C_A, C1_04720W_A, C1_04820C_A, C1_04840C_A, C1_05190C_A, C1_05210C_A, C1_05220C_A, C1_05230W_A,
C1_05270C_A, C1_05330C_A, C1_05360C_A, C1_05380C_A, C1_06250W_A, C1_06320W_A, C1_06400C_A, C1_06440C_A, C1_06540C_A, C1_06750W_A, C1_06760C_A, C1_06770W_A, C1_06800W_A, C1_06820W_A, C1_06890C_A, C1_06910C_A, C1_06980C_A, C1_07090C_A, C1_07130C_A, C1_07570C_A, C1_07790C_A, C1_07950C_A, C1_07960W_A, NUO4, C1_08080C_A,
C1_08110W_A, C1_08690W_A, C1_08890C_A, C1_08900W_A, PPR13, C1_08920W_A, C1_09020W_A, C1_09040C_A, C1_09280W_A, C1_09320C_A, C1_09330W_A, C1_09350W_A, C1_09390W_A, C1_09430W_A, C1_09540W_A, C1_09570W_A, C1_09710C_A, C1_09750W_A, C1_09790C_A, C1_09840C_A, C1_09910C_A, C1_10200C_A, C1_10250C_A, C1_10440W_A, C1_10470W_A,
C1_10690W_A, C1_10880W_A, C1_10950C_A, C1_10960W_A, C1_10970W_A, C1_11000C_A, C1_11090C_A, C1_11110C_A, C1_11150W_A, C1_11160C_A, C1_11250W_A, C1_11370C_A, C1_11410C_A, C1_11430W_A, C1_11560C_A, C1_11770C_A, C1_11880W_A, C1_11940C_A, C1_12350W_A, C1_12440W_A, C1_12570C_A, C1_12610W_A, C1_12670C_A, C1_12680W_A, C1_12750C_A,
C1_12910W_A, C1_13030C_A, C1_13060C_A, C1_13100W_A, C1_13130C_A, C1_13380W_A, C1_13390W_A, C1_13720W_A, C1_13750C_A, C1_13810W_A, C1_13820C_A, ZMS1, C1_14090W_A, C1_14160W_A, C1_14270W_A, C1_14330W_A, AEP3, LSM5, C1_14450C_A, C2_00090W_A, HMA1, PRP18, C2_00400C_A, C2_00410C_A, C2_00620C_A,
C2_00790C_A, C2_00820W_A, C2_00840W_A, C2_01030W_A, C2_01060C_A, C2_01070W_A, C2_01240C_A, NRI1, C2_01420C_A, C2_01510C_A, C2_01630W_A, C2_01740C_A, C2_01750C_A, C2_01820C_A, C2_02090W_A, C2_02120W_A, C2_02170W_A, ZRC1, C2_02270C_A, C2_02580W_A, C2_02630W_A, C2_02710C_A, C2_02820C_A, ERI1, C2_02960C_A,
C2_03000C_A, C2_03020C_A, C2_03130W_A, C2_03500W_A, C2_03560C_A, C2_03700W_A, C2_03830W_A, C2_03950W_A, C2_04080W_A, C2_04120C_A, C2_04400W_A, C2_04490W_A, C2_04570W_A, C2_04700C_A, C2_04820W_A, C2_05040C_A, C2_05080C_A, C2_05160C_A, C2_05170W_A, C2_05270W_A, C2_05300C_A, C2_05480C_A, C2_05520W_A, SNP1, ECS2,
C2_05580W_A, C2_05640W_A, C2_05670C_A, C2_05710C_A, C2_05750W_A, C2_05760C_A, C2_05830C_A, C2_05840W_A, C2_05960C_A, C2_05980C_A, C2_06120C_A, C2_06200C_A, C2_06440C_A, C2_06480W_A, C2_06520C_A, C2_06650C_A, C2_06660W_A, C2_06790W_A, C2_06800C_A, C2_06850W_A, C2_06930C_A, C2_06950C_A, C2_07000W_A, C2_07010W_A, C2_07020C_A,
C2_07030C_A, C2_07040W_A, C2_07110C_A, C2_07190C_A, C2_07200W_A, C2_07360W_A, C2_07410W_A, C2_07440C_A, C2_07540W_A, C2_07680W_A, C2_07740W_A, C2_07760W_A, C2_07810W_A, C2_07920W_A, C2_08090W_A, C2_08180C_A, C2_08530C_A, C2_08840W_A, C2_09000C_A, C2_09160W_A, C2_09310C_A, PPR11, C2_09500W_A, C2_09510C_A, C2_09570C_A,
C2_09610W_A, C2_09660W_A, C2_09920W_A, C2_10000C_A, C2_10010C_A, C2_10070W_A, PPR7, C2_10130W_A, UBP8, C2_10160W_A, C2_10740C_A, ORC2, C2_10810W_A, C2_10820C_A, C2_10850C_A, C3_00010C_A, C3_00030C_A, C3_00100W_A, C3_00120W_A, C3_00300W_A, C3_00340W_A, C3_00360W_A, C3_00420W_A, C3_00450C_A, C3_00530C_A,
C3_00640W_A, C3_00660W_A, C3_00840C_A, C3_00890C_A, NDU1, C3_01100W_A, MNE1, C3_01120W_A, C3_01310W_A, C3_01430W_A, C3_01520C_A, C3_01560W_A, C3_01850W_A, C3_02020W_A, C3_02030W_A, C3_02040C_A, C3_02190C_A, C3_02270W_A, C3_02630C_A, C3_02670W_A, C3_02710W_A, C3_02840W_A, C3_02850C_A, WSS1, C3_03070W_A,
C3_03110W_A, C3_03190C_A, C3_03440C_A, C3_03460C_A, C3_03470W_A, PHB12, C3_03680W_A, C3_03780W_A, C3_03840C_A, C3_04120C_A, C3_04230W_A, C3_04370C_A, SNU13, C3_04510W_A, C3_04540C_A, C3_04810C_A, C3_05110W_A, C3_05140C_A, C3_05150W_A, C3_05160C_A, C3_05280C_A, C3_05320W_A, C3_05380W_A, C3_05460W_A, C3_05750C_A,
C3_05800W_A, C3_05860C_A, C3_05900W_A, C3_05950W_A, C3_06110C_A, C3_06150W_A, C3_06240C_A, C3_06260C_A, C3_06370C_A, C3_06420C_A, C3_06520C_A, C3_06530W_A, C3_06560W_A, C3_06740W_A, C3_06760W_A, C3_06830C_A, C3_06950W_A, C3_07170C_A, C3_07290W_A, C3_07370W_A, C3_07390C_A, C3_07400W_A, C3_07420W_A, C3_07450C_A, C3_07460W_A,
EVP1, C3_07550C_A, C3_07580W_A, C3_07600W_A, C3_07650C_A, RAD4, C3_07670W_A, C3_07690C_A, C3_07800C_A, C3_07900C_A, C3_07920W_A, C3_07940W_A, C4_00100C_A, C4_00210W_A, C4_00230W_A, C4_00330C_A, C4_00380W_A, C4_00460C_A, C4_00490W_A, C4_00660W_A, C4_00690C_A, C4_00800W_A, C4_00810C_A, C4_00820W_A, C4_00880W_A,
C4_00940W_A, SMF11, C4_01120C_A, C4_01220C_A, C4_01230C_A, C4_01290W_A, C4_01500W_A, C4_01560C_A, C4_01650C_A, C4_01930C_A, C4_01990W_A, C4_02090C_A, C4_02160C_A, C4_02170C_A, C4_02260C_A, SLX4, C4_02720C_A, C4_02740W_A, C4_02780W_A, C4_02850W_A, C4_02960W_A, C4_03040W_A, C4_03140C_A, C4_03150W_A, C4_03170W_A,
C4_03190W_A, C4_03300C_A, CPD2, C4_03410W_A, C4_03700W_A, C4_03720C_A, C4_03740W_A, C4_03750C_A, C4_03770W_A, C4_03830W_A, C4_04130W_A, C4_04240C_A, C4_04380C_A, C4_04390W_A, C4_04500C_A, C4_04510W_A, C4_04520W_A, C4_04760C_A, C4_04810C_A, C4_04820C_A, C4_04860W_A, C4_04970C_A, C4_05010W_A, C4_05230C_A, C4_05260W_A,
C4_05330C_A, C4_05400C_A, C4_05650W_A, C4_05850C_A, C4_05980C_A, C4_06090C_A, C4_06370C_A, C4_06430C_A, CCJ1, C4_06680C_A, C4_06790W_A, C4_06840W_A, C4_06850C_A, C4_06950W_A, C4_06960W_A, MNN46, C4_07020C_A, BRR2, C4_07130W_A, C4_07140W_A, C4_07150W_A, C4_07170C_A, C5_00060C_A, C5_00120W_A, C5_00130C_A,
C5_00160W_A, C5_00250C_A, C5_00260W_A, C5_00280C_A, C5_00310C_A, C5_00790C_A, C5_00820W_A, C5_00850C_A, C5_00920W_A, C5_01020C_A, C5_01050C_A, C5_01070C_A, C5_01110W_A, C5_01190W_A, C5_01260W_A, C5_01430C_A, C5_01470C_A, C5_01540W_A, C5_01560C_A, C5_01610W_A, C5_01710C_A, C5_01730W_A, C5_01900C_A, RIB2, C5_01960C_A,
C5_02010C_A, C5_02070C_A, C5_02280C_A, C5_02320C_A, C5_02330W_A, OPY1, BUD32, C5_02590C_A, C5_02620C_A, C5_02660C_A, C5_02730C_A, C5_02740W_A, C5_02990W_A, C5_03150W_A, C5_03210C_A, C5_03290C_A, C5_03410C_A, C5_03440W_A, C5_03470C_A, C5_03480C_A, C5_03550W_A, C5_03630C_A, C5_03650C_A, C5_03670C_A, C5_03770C_A,
C5_03810C_A, C5_03850W_A, C5_03920C_A, C5_04030W_A, C5_04290C_A, C5_04340W_A, C5_04350C_A, C5_04530W_A, C5_04840C_A, C5_04860C_A, C5_04900C_A, C5_04910W_A, C5_05000C_A, C5_05250C_A, C5_05270C_A, C6_00090W_A, C6_00170C_A, C6_00230W_A, SME1, C6_00550W_A, C6_00660C_A, C6_00690W_A, C6_00760W_A, C6_00920W_A, C6_01040C_A,
C6_01200W_A, C6_01330C_A, C6_01450C_A, C6_01460C_A, C6_01550C_A, C6_01620W_A, C6_01810W_A, C6_01890C_A, C6_01950C_A, C6_01980C_A, C6_02090C_A, C6_02210W_A, C6_02230W_A, C6_02250W_A, C6_02290C_A, C6_02350C_A, C6_02370C_A, C6_02380W_A, C6_02430W_A, C6_02480W_A, C6_02880W_A, C6_02900C_A, C6_03110C_A, EMF1, C6_03220W_A,
C6_03310W_A, C6_03390W_A, C6_03440W_A, C6_03550C_A, C6_03950C_A, C6_04180W_A, C6_04240W_A, C6_04320C_A, C6_04450W_A, C6_04530C_A, C6_04560W_A, C7_00040C_A, C7_00220W_A, C7_00240W_A, C7_00250C_A, C7_00330C_A, C7_00490C_A, C7_00780W_A, C7_00810W_A, C7_01020C_A, C7_01030C_A, C7_01170C_A, C7_01210C_A, C7_01270C_A, C7_01350C_A,
FMP28, QCE1, C7_01430C_A, C7_01570C_A, C7_01600W_A, C7_01660C_A, C7_01680C_A, C7_01880C_A, C7_01950W_A, C7_02120C_A, C7_02160W_A, C7_02340C_A, C7_02460C_A, C7_02480W_A, C7_02550C_A, DOA10, C7_03000C_A, C7_03270W_A, C7_03310W_A, C7_03400C_A, C7_03480W_A, C7_03500W_A, C7_03590C_A, SDD3, C7_03620C_A,
C7_03660C_A, C7_03760W_A, C7_03800W_A, C7_03850W_A, C7_03880C_A, C7_03890C_A, C7_04140C_A, C7_04150W_A, C7_04200C_A, CAM1, CAR1, CAS4, CAS5, CAT1, CAT8, CCC1, CCC2, CCT3, CCT5, CCT6, CCT8, CDC12, CDC13, CDC42, CDC46,
CDC47, CDC5, CDC6, CDC7, CDL1, CDR1, CEF1, CEM1, CFL2, CGT1, CHA1, CHO1, CHR1, CHS1, CHS2, CHS3, CHS4, CHS7, CHT1, CHT3, CIC1, CIT1, CKA1, CKA2, CKB1,
CLA4, CLG1, CLN3, CNS1, COQ3, COX11, CPA2, CPP1, CPR6, CRD2, CRZ2, NGS1, CR_00290W_A, CR_00340C_A, CR_00430C_A, CR_00460C_A, CR_00490W_A, CR_00570W_A, CR_00670C_A, CR_00810W_A, CR_01100C_A, CR_01260W_A, CR_01280C_A, CR_01320C_A, CR_01370C_A,
CR_01380W_A, CR_01410C_A, CR_01420W_A, GPI15, CR_01490C_A, CR_01570W_A, CR_01600C_A, PRP24, CR_01710W_A, CR_01780W_A, CR_01790C_A, CR_01950W_A, CR_02030C_A, CR_02420W_A, CR_02550C_A, CR_02590C_A, CR_02620C_A, CR_02700W_A, CR_02880W_A, CR_03200C_A, VHT1, CR_03350C_A, CR_03360W_A, CR_03430W_A, CR_03530W_A,
CR_03540W_A, CR_03560W_A, CR_03660C_A, CR_03760W_A, CR_03840C_A, CR_03940W_A, CR_03950W_A, CR_03980W_A, CR_04110W_A, CR_04140W_A, CR_04150W_A, CR_04160C_A, CR_04230W_A, CR_04240C_A, CR_04560C_A, CR_04580W_A, CR_04600W_A, CR_04750W_A, CR_05130C_A, CR_05140W_A, CR_05150W_A, CR_05160C_A, CR_05330W_A, CR_05450C_A, CR_05480W_A,
CR_05550C_A, VPS75, CR_06040W_A, CR_06140W_A, CR_06230W_A, CR_06330C_A, CR_06450W_A, CR_06530W_A, CR_06680C_A, SPC97, CR_06790C_A, CR_06840W_A, CR_06980W_A, CR_07020W_A, CR_07030C_A, CR_07080W_A, CR_07200W_A, CR_07310W_A, CR_07320C_A, FUN30, CR_07670W_A, DBP6, CR_07780W_A, CR_07920W_A, CR_08000C_A,
CR_08110W_A, CR_08190W_A, CR_08280W_A, CR_08330W_A, CR_08410W_A, CR_08470W_A, CR_08520C_A, CR_08580C_A, CR_08590W_A, CR_08610W_A, CR_08640C_A, CR_08680C_A, CR_08900C_A, CR_08940W_A, CR_09110C_A, CR_09240C_A, CR_09510C_A, CR_09660W_A, CR_09740W_A, CR_09800C_A, CR_09830W_A, GNP2, CR_10140W_A, CR_10170C_A, CR_10260W_A,
CR_10390W_A, CR_10400W_A, CR_10410C_A, CR_10420W_A, CR_10440W_A, CR_10470C_A, BPL1, CR_10640W_A, CR_10810C_A, CR_10830C_A, CSI2, CSP1, CTA8, CTF1, CTP1, CUP2, CWC22, CYB5, CYC1, CYC3, CYS3, CYS4, CYT1, CYT2, CZF1,
DAD4, DAL1, DAL81, DAO2, DBF4, DBP3, DBP8, DBR1, DED81, DFI1, DIM1, DIP2, DIP5, DNA2, DOT4, DOT6, DRG1, DUR32, EAF7, ECM1, EDC3, EFB1, EGD1, EGD2, ELA1,
ELF1, ELP3, EMC9, ENA21, ENP1, ENP2, ERF1, ERG12, ERG13, ERG2, ERG25, ERG8, ERV25, ESC4, EST1, FAA21, FAD3, FAL1, FAV2, FCA1, FCY21, FCY23, FEN1, FESUR1, FET31,
FET33, FGR15, FGR39, FGR41, FGR50, FHL1, FLC3, FLU1, FRE10, FRE3, FRP1, FRP2, FRS1, FTH2, FTR2, FUM12, FUN12, FUR1, FYV5, GAR1, GBP2, GCD1, GCD11, GCD2, GCD6,
GCD7, GCN3, GCN4, GCV1, GCV2, GDH3, GIM5, GIR2, GLC7, GLN1, GLN3, GOA1, GPR1, GPT1, GRF10, GSH2, GSP1, GUA1, GUK1, GUS1, GUT1, GZF3, HAK1, HAP41, HBR3,
HCA4, HCH1, HCR1, HDA1, HEM1, HFL2, HGH1, HGT1, HGT10, HGT14, HGT16, HIS3, HIS4, HIS5, HIS7, HMT1, HMX1, HNM1, HOM6, HPC2, HPT1, HRT1, HSP60, HSP90, HST3,
HSX11, HTS1, HUT1, HYS2, IDH1, IDH2, IDI1, IFH1, IFM1, IHD1, ILV1, ILV2, ILV3, IMH3, IML1, IMP4, IPK1, IPT1, ISU1, ISW2, ISY1, JIP5, KAR9, KCH1, KCS1,
KGD2, KRE1, KRE30, KRR1, KRS1, KTI11, KTI12, LAB5, LAC1, LAS1, LAT1, LCB2, LEA1, LEU3, LEU4, LEU5, LHP1, LIG1, LMO1, LRG1, LTV1, LYS1, LYS2, LYS21, LYS22,
LYS4, MAK16, MAK21, MAK5, MAM33, MAS2, MCD1, MCM2, MCM3, MCM6, MCR1, MSC7, MDJ1, MDL2, MDR1, MEA1, MED1, MEF2, MES1, MET1, MET16, MET2, MEU1, MEX67, MIA40,
MIS12, MLT1, MMS22, MNN11, MNN13, MNN2, MNN23, MNN26, MNT2, MPP10, C5_01700W_A, MRP17, MRP20, MRP7, MRPL10, MRPL19, MRPL27, MRPL3, MRPL33, MRPL37, MRPL40, MRPL8, MRPS9, MRR1, MRS4,
MRS7, MRT4, MSH2, MSI3, MSS116, MSS51, MSU1, MTG1, MTG2, MTM1, MTO1, MTR10, MTR2, MTS1, MUB1, MUP1, NAG3, NAM7, NAN1, NCE103, NCS2, NDH51, NDT80, NEP1, NIK1,
NIP7, NMA111, NMD3, NMD5, NOC4, NOG1, NOG2, NOP1, NOP14, NOP15, NOP4, NOP5, NOP6, NOP8, NOT3, NOT4, NSA1, NTF2, NTG1, NUC2, NUO2, NUP84, NUP85, OAC1, OCH1,
OGG1, OPT8, OPY2, ORC4, PAM16, PAM17, PAM18, PAP1, PBS2, PDA1, PDB1, PDC2, PDR17, PEA2, PEL1, PET127, PET9, PGA1, PGA14, PGA27, PGA32, PGA53, PGA57, PGA7, PHM7,
PHO88, PIF1, PMC1, PMR1, POL2, POL5, POM152, POP3, POP4, POX1, PPG1, PPR1, PPT1, PRN4, PRO2, PRP3, PRP45, PRP5, PRS, PRS1, PRS5, PRT1, PTC2, PTH2, PTK2,
PTP1, PTP3, PUT1, PUT2, PUT3, PWP1, PWP2, PYC2, PZF1, QCR8, QDR2, RAC1, RAD18, RAD23, RAD3, RAD32, RAS1, RAT1, RAX1, RBT4, RBT5, RCK2, RCL1, REI1, REP1,
RER2, REV3, RFC4, RFX1, RHO1, RHO2, RIA1, RIM2, RIO2, RIP1, RIT1, RIX7, RKI1, RLI1, RLP24, RMP1, RMS1, RNH1, ROA1, RPA12, RPA135, RPA34, RPB8, RPC10, RPC11,
RPC19, RPC31, RPC40, RPC53, RPF1, RPL10, RPL10A, RPL11, RPL12, RPL13, RPL14, RPL15A, RPL16A, RPL17B, RPL19A, RPL2, RPL20B, RPL23A, RPL25, RPL27A, RPL28, RPL3, RPL30, RPL32, RPL37B,
RPL38, RPL39, RPL42, RPL43A, RPL4B, RPL6, RPL82, RPL9B, RPO26, RPO41, RPP0, RPP1, RPP1A, RPP1B, RPP2A, RPR2, RPS1, RPS10, RPS12, RPS14B, RPS15, RPS16A, RPS17B, RPS18, RPS19A,
RPS20, RPS21, RPS22A, RPS23A, RPS24, RPS25B, RPS26A, RPS27, RPS3, RPS30, RPS42, RPS4A, RPS5, RPS6A, RPS7A, RPS8A, RPS9B, RRN11, RRN3, RRP15, RRP42, RRP6, RRP8, RRP9, RRS1,
RSM22, RTA3, RTG3, RUB1, SAC7, SAM4, SAR1, SAS10, SAS2, SBA1, SCH9, SCW11, SDA1, SDH12, SDH4, SEC62, SEN2, SEO1, SER1, SER2, SES1, SET1, SET2, SET6, SFL1,
SFL2, SFU1, SGD1, SGE1, SGT2, SHE3, SHM1, SIM1, SIR2, SKN1, SKO1, SLU7, SMC1, SMC5, SMD2, SMD3, SMF12, SMI1B, SMM1, SNL1, SNM1, SNO1, SNQ2, SNT1, SNU114,
SNZ1, SOD1, SOF1, SPB1, SPB4, SPE1, SPE2, SPE3, SPL1, SPO7, SRP40, SRR1, SSA2, SSB1, SSC1, SSF1, SSU72, SSZ1, STE50, STI1, STN1, SUI1, SUI2, SUI3, SUV3,
SVF1, SWD3, TAC1, TAR1, TAZ1, TBF1, TCC1, TCP1, TEC1, TES1, THG1, THS1, TIF, TIF11, TIF3, TIF34, TIF35, TIF5, TIM17, TIM23, TIM44, TIM50, TIM54, TIM8, TMA19,
TOK1, TOM20, TOM40, TOM7, TOM70, TOP1, TOS1, TPO4, TPT1, TRK1, TRM1, TRM12, TRM2, TRM9, TRP1, TRP2, TRP3, TRP4, TRP5, TRR1, TSR1, TSR2, TUF1, TYS1, UBC4,
UBI3, UBP1, UGA11, URA3, URA4, URA5, URA7, URE2, UTP13, UTP15, UTP18, UTP20, UTP21, UTP22, UTP4, UTP5, UTP8, UTP9, UTR2, VAN1, VRG4, WAR1, WOR2, WOR3, WOR4,
XOG1, XUT1, YAE1, YAH1, YBN5, YDJ1, YEA4, YHB5, YHM1, YHM2, YMC1, YMC2, YNK1, YOR1, YPT7, YRB1, YTM1, YVH1, ZCF1, ZCF17, ZCF19, ZCF2, ZCF20, ZCF3, ZCF35,
ZFU2, ZPR1, ZUO1
